Salicylate degradation: steps and enzymes across species

Class: Aromatic compound metabolism. Curated in 4 organisms.

Members:
- 2-hydroxymuconate tautomerase (EC 5.3.2.6), 5 proteins: (2Z,4E)-2-hydroxyhexa-2,4-dienedioate = (3E)-2-oxohex-3-enedioate
